MNXR204935: reaction in the MetaNetX namespace

Reaction: H(+) [side 1] + ADP [side 1] + Glucuronide-conjugate of 3-methoxy-acetaminophen [side 1] + phosphate [side 1] = ATP [side 1] + Glucuronide-conjugate of 3-methoxy-acetaminophen [side 2] + H2O [side 1]
Mass and charge balanced. Transport between compartments.
Compounds:
- H(+) (MNXM1; mnx:PROTON), H, charge 1, SMILES [H+]
- ADP (MNXM40333; chebi:456216), C10H12N5O10P2, charge -3, SMILES NC1=NC=NC2=C1N=CN2[C@@H]1O[C@H](COP(=O)([O-])OP(=O)([O-])[O-])[C@@H](O)[C@H]1O
- Glucuronide-conjugate of 3-methoxy-acetaminophen (MNXM744704; biggM:glc3meacp), C14H17NO9, charge 0, SMILES CC(=O)NC1=CC=C(O)C(OC2OC(C(=O)O)C(O)C(O)C2O)=C1
- phosphate (MNXM9; chebi:43474), HO4P, charge -2, SMILES [H]OP(=O)([O-])[O-]
- ATP (MNXM3; chebi:30616), C10H12N5O13P3, charge -4, SMILES NC1=NC=NC2=C1N=CN2[C@@H]1O[C@H](COP(=O)([O-])OP(=O)([O-])OP(=O)([O-])[O-])[C@@H](O)[C@H]1O
- H2O (WATER; mnx:WATER), H2O, charge 0, SMILES [H]O[H]

The same reaction in each source database:
- VMH GLC3MEACPabc: Water [cytosol] + ATP [cytosol] + glucuronide-conjugate of 3-methoxy-acetaminophen [extracellular] => h [cytosol] + ADP [cytosol] + hydrogenphosphate [cytosol] + glucuronide-conjugate of 3-methoxy-acetaminophen [cytosol]
